Candidate Homo sapiens genes, from OCR of the figure and alias matching: MYD88, TBK1, IRF3, IRF7, ADAR, ISG15, TLR3, TLR7, TLR8

Caption: Schematic overview of intracellular antiviral immune signaling in teleosts. Fishes have conserved intercellular PRRs to sense virus or viral PAMPs. TLR3 and TLR22 sense dsRNA and transmit signals to the downstream adaptor IRIF; endosome localized TLR7/8 and TLR9 recognize ssRNA and CpG DNA, respectively, and then deliver signal to MyD88. Like mammalian RLRs, RIG-I and MDA5 recognize dsRNA or ssRNA in different length and activate mitochondrion IPS-1. With no CARD domain, LGP2 is thought to fail to interact with IPS-1 but can transmit signal to TBK1. Studies also indicate that LGP2 can mediate signals of RIG-I and MDA5. Fish MITA localizes in ER, but it is in close vicinity with IPS-1 in mitochondrial-ER contact regions. MITA participates in antiviral activation of IFN or ISGs downstream of RIG-I and MDA5 through MITA-TBK1-IRF3 pathway. TRIF and IPS-1 transfer signal through NF-κB and TBK1-IRF3/7-IFN-I pathway. MyD88 signal activates IRF3/7 and NF-κB, not TBK1. Upon phosphorylation, IRF3 and IRF7 transmit to nucleus and induce the production of IFN-I which induces antiviral immune response along with the activated ISGs. The activated NF-κB also transmits to nucleus initiating the activation of proinflammatory cytokines. Cytoplasmic HMGBs can promiscuously sense immunogenic nucleic acid and delivery to the discriminative sensors: TLRs and RLRs.
Paper: Insights into the Antiviral Immunity against Grass Carp (Ctenopharyngodon idella) Reovirus (GCRV) in Grass Carp. Youliang Rao, et al. J Immunol Res. 2015;2015:670437. PMC4337036, Figure 2
Pathway figure: Schematic overview of intracellular antiviral immune signaling in teleosts
